MNXR183355: dihydrourocanate:acceptor oxidoreductase

Reaction: dihydrourocanate + A = AH2 + trans-urocanate
Not balanced or not checked.
Compounds:
- dihydrourocanate (MNXM1100312; chebi:72991), C6H7N2O2, charge -1, SMILES O=C([O-])CCC1=CNC=N1
- A (MNXM35; chebi:13193), H4*, charge 0, SMILES [H][*]([H])([H])[H]
- AH2 (MNXM1102421; seedM:cpd11610)
- trans-urocanate (MNXM1108290; chebi:17771), C6H5N2O2, charge -1, SMILES O=C([O-])/C=C/C1=CNC=N1
EC numbers: 1.3.99.33 (urocanate reductase)

The same reaction in each source database:
- ModelSEED rxn40162 (dihydrourocanate:acceptor oxidoreductase): A + Dihydrourocanate = Urocanate + AH2
